A biochemical reaction

Equation
ATP + 3-Aminoavenalumate + Nitrite <=> AMP + Diphosphate + 3-Diazoavenalumate + H2O

Compounds
- H2O (C00001, H2O)
- ATP (C00002, C10H16N5O13P3)
- Diphosphate (C00013, H4P2O7)
- AMP (C00020, C10H14N5O7P)
- Nitrite (C00088, HNO2)
- 3-Aminoavenalumate (C22849, C11H11NO3)
- 3-Diazoavenalumate (C22850, C11H8N2O3)

This reaction is 3-aminoavenalumate:nitrite ligase (AMP-forming).
KEGG reaction R13241

Enzymes
- 3-aminoavenalumate diazotase (EC 6.7.1.2)
